med25 (ZFIN:ZDB-GENE-040426-2850)
Organism: Danio rerio
Type: Gene Ontology causal activity model

Annotated activities:
- med25 has no recorded molecular function [GO_REF:0000015]
- med25 acts causally upstream of or within roof of mouth development [PMID 21427722]